EC 3.5.1.1: asparaginase (BRENDA) (part 7 of 10)
Reaction: L-asparagine + H2O = L-aspartate + NH3

Protein in Thermus thermophilus: studied in [Pritsa 2001, Verma 2007, Dumina 2023]
Natural substrates and products in Thermus thermophilus: L-asparagine + H2O -> L-aspartate + NH3 [Dumina 2023]
Substrates and products in Thermus thermophilus: L-Asn + H2O -> ? [Pritsa 2001]
Inhibitors (-) in Thermus thermophilus: D-Asn (competitive) [Pritsa 2001]; diethyldicarbonate [Pritsa 2001]; iodoacetamide (at pH 6.0 protection by substrate, at pH 8.0 no protection by substrate) [Pritsa 2001]; L-Asp (competitive) [Pritsa 2001]; N-ethoxycarbonyl-2-ethoxy-1,2-dihydroquinline (no effect up to 1 mM: Mg2+, Mn2+ and Ca2+) [Pritsa 2001]; NEM [Pritsa 2001]; p-hydroxymercuribenzoate [Pritsa 2001]; Phenylglyoxal (protection by substrate) [Pritsa 2001]; PMSF (partial inactivation) [Pritsa 2001]; Zn2+ (40% inhibition by 0.5 mM, 60% inhibition by 1.0 mM) [Pritsa 2001]
KM in Thermus thermophilus: 2.8 mM for L-Asn (pH 9.2, 60°C) [Pritsa 2001]; 2.8 mM for L-asparagine (pH and temperature not specified in the publication) [Dumina 2023]
Specific activity in Thermus thermophilus: 840 µmol/min/mg [Pritsa 2001]
Subunits in Thermus thermophilus: hexamer (6 * 33000, SDS-PAGE) [Pritsa 2001]; x * 33000, SDS-PAGE [Verma 2007]; hexamer [Dumina 2023]
Molecular weight in Thermus thermophilus: 33000 Da (6 * 33000, SDS-PAGE) [Pritsa 2001]; 200000 Da (gel filtration) [Pritsa 2001]; 33000 Da (x * 33000, SDS-PAGE) [Verma 2007]
pH optimum in Thermus thermophilus: 9.2 [Pritsa 2001]; 8.6 [Verma 2007]
pH range in Thermus thermophilus: 8.2-10.4 (pH 8.2: about 60% of maximal activity, pH 10.4: about 60% of maximal activity) [Pritsa 2001]
Temperature optimum in Thermus thermophilus: 70 °C (temperature optimum equal or higher 70°C) [Dumina 2023]
pI in Thermus thermophilus: 6 (isoelectric focusing, pH-range 3-10) [Pritsa 2001]
Names used in Thermus thermophilus: AII [Dumina 2023]; L-ASNase [Dumina 2023]; L-asparaginase [Dumina 2023]; L-asparagine amidohydrolase [Dumina 2023]

Protein in Yersinia pseudotuberculosis: studied in [Abakumova 2009]; ansB (Q66CJ2) (gene ansB) [Sidoruk 2011, Pokrovskaya 2012]
Natural substrates and products in Yersinia pseudotuberculosis: L-asparagine + H2O -> L-aspartate + NH3 [Sidoruk 2011, Pokrovskaya 2012]
Substrates and products in Yersinia pseudotuberculosis: L-glutamine + H2O -> L-glutamate + NH3 (YpA L-glutaminase activity is relatively low and more than 15 times less than specific activity towards L-Asn) [Pokrovskaya 2012]
Metals and ions in Yersinia pseudotuberculosis: KCl (the catalytic activity of YpA does not vary significantly as a function of ionic strength at 100-3000 mM KCl) [Pokrovskaya 2012]
KM in Yersinia pseudotuberculosis: 0.017 mM for L-asparagine (pH 8.0, 37°C) [Pokrovskaya 2012]
kcat in Yersinia pseudotuberculosis: 0.22 s-1 for L-asparagine (pH 8.0, 37°C) [Pokrovskaya 2012]
Specific activity in Yersinia pseudotuberculosis: 106 µmol/min/mg (purified protein, 37°C, pH not specified in this publication) [Abakumova 2009]; 62.7 µmol/min/mg (pH 8.0, 37°C, purified enzyme) [Sidoruk 2011, Pokrovskaya 2012]
Function in Yersinia pseudotuberculosis: physiological function (the cytotoxic activity of L-asparaginase from Yersinia pseudotuberculosis and Erwinia carotovora are investigated and compared in vitro using human T-lymphoblastic leukemia (Jurkat and Molt-4 cells) and also solid tumor cell lines MCF-7 (human breast adenocarcinoma), LnCap (human prostate carcinoma), NGUK1 (ratGasser node neurinoma). The data obtained indicate that the Yersinia pseudotuberculosis L-asparaginase significantly inhibits growth of leukemic and solid tumor cells. Comparing effectiveness of L-asparaginases from various sources one can see that L-asparaginase from Yersinia pseudotuberculosis exhibits higher activity in suppression of tumor cell growth than the enzyme from Erwinia carotovora) [Abakumova 2009]; physiological function (antiproliferative effect of YpA in vitro and in vivo, overview) [Pokrovskaya 2012]
Expression in Yersinia pseudotuberculosis: up-regulated (optimal conditions of induction are: inductor concentration of 0.1-0.2%, its addition during the middle of the logphase at 1.45-2.3 OU600, and culturing temperature of 28°C. The optimal duration of culturing after induction is 7-16 h) [Sidoruk 2011]
Source tissue in Yersinia pseudotuberculosis: cell culture (optimal conditions of induction are: inductor concentration of 0.1-0.2%, its addition during the middle of the logphase at 1.45-2.3 OU600, and culturing temperature of 28°C. The optimal duration of culturing after induction is 7-16 h) [Sidoruk 2011]
pH optimum in Yersinia pseudotuberculosis: 8 [Sidoruk 2011, Pokrovskaya 2012]
pH range in Yersinia pseudotuberculosis: 6-9 (over 80% of maximal activity within this range) [Pokrovskaya 2012]
Temperature optimum in Yersinia pseudotuberculosis: 37 °C (assay at) [Abakumova 2009]; 60 °C [Sidoruk 2011, Pokrovskaya 2012]
Temperature range in Yersinia pseudotuberculosis: 57-73 °C (over 80% of maximal activity within this range) [Pokrovskaya 2012]
pI in Yersinia pseudotuberculosis: 5.4 (isoelectrofocusing) [Abakumova 2009]; 5.4 (isoelectric focusing) [Pokrovskaya 2012]
Thermal stability in Yersinia pseudotuberculosis: 60 °C (purified enzyme, pH 5.0-9.0, 15% activity remaining after 3 min, 6% after 5 min) [Pokrovskaya 2012]; 80 °C (purified enzyme, pH 5.0-9.0, below 1% activity remaining after 10 min) [Pokrovskaya 2012]
Storage in Yersinia pseudotuberculosis: -70°C to -20°C, purified enzyme, pH 5.0-9.0, several weeks, no loss of activity [Pokrovskaya 2012]
Cloning in Yersinia pseudotuberculosis: cloned and expressed in Escherichia coli BL21 (DE3) cells [Abakumova 2009]; gene ansB, expression in Escherichia coli strain BL21 (DE3), method evaluation, overview [Sidoruk 2011]; gene ansB, expression in Escherichia coli strain BL21 (DE3) [Pokrovskaya 2012]
Purification in Yersinia pseudotuberculosis: 56% yield, purity is more than 95% [Abakumova 2009]; recombinant YpA from Escherichia coli strain BL21 (DE3) by two different steps of anion exchange chromatography [Sidoruk 2011, Pokrovskaya 2012]
Names used in Yersinia pseudotuberculosis: L-asparaginase [Abakumova 2009, Pokrovskaya 2012]; L-asparaginase II [Sidoruk 2011]; Ypa [Sidoruk 2011, Pokrovskaya 2012]

Protein in Rhizobium etli: ansA (Q9RFN5) (gene ansA) [Moreno-Enriquez 2012]
Substrates and products in Rhizobium etli: L-asparagine + H2O -> ? [Moreno-Enriquez 2012]
Inhibitors (-) in Rhizobium etli: aspartic acid (competitive) [Moreno-Enriquez 2012]; beta-aspartyl hydroxamate (48% inhibition at 5 mM) [Moreno-Enriquez 2012]; Ca2+ (31% inhibition at 1 mM) [Moreno-Enriquez 2012]; D-asparagine (39% inhibition at 5 mM) [Moreno-Enriquez 2012]; Mg2+ (31% inhibition at 1 mM) [Moreno-Enriquez 2012]; Mn2+ (52% inhibition at 1 mM) [Moreno-Enriquez 2012]; poor inhibition by L-glutamine at 5 mM [Moreno-Enriquez 2012]; NH4+ (noncompetitive) [Moreno-Enriquez 2012]; Zn2+ (38% inhibition at 1 mM) [Moreno-Enriquez 2012]
Ki in Rhizobium etli: 10 mM for NH4+ (pH 7.5, 37°C, recombinant enzyme) [Moreno-Enriquez 2012]; 33 mM for aspartic acid (pH 7.5, 37°C, recombinant enzyme) [Moreno-Enriquez 2012]
KM in Rhizobium etli: 8.9 mM for L-asparagine (pH 7.5, 37°C, recombinant enzyme) [Moreno-Enriquez 2012]
kcat in Rhizobium etli: 106 s-1 for L-asparagine (pH 7.5, 37°C, recombinant enzyme) [Moreno-Enriquez 2012]
kcat/KM in Rhizobium etli: 12 mM-1 s-1 for L-asparagine (pH 7.5, 37°C, recombinant enzyme) [Moreno-Enriquez 2012]
Specific activity in Rhizobium etli: 20 µmol/min/mg (purified recombinant enzyme, pH 7.5, 37°C) [Moreno-Enriquez 2012]
Function in Rhizobium etli: evolution (the enzyme is a member of an increasing rhizobial-type family of L-asparaginases) [Moreno-Enriquez 2012]
Subunits in Rhizobium etli: homodimer (2 * 47000, recombinant His-tagged enzyme, SDS-PAGE) [Moreno-Enriquez 2012]
Molecular weight in Rhizobium etli: 47000 Da (2 * 47000, recombinant His-tagged enzyme, SDS-PAGE) [Moreno-Enriquez 2012]; 102000 Da (recombinant His-tagged enzyme, native PAGE) [Moreno-Enriquez 2012]
pH optimum in Rhizobium etli: 9 [Moreno-Enriquez 2012]
pH range in Rhizobium etli: 7-11 (activity range, pH profile overview) [Moreno-Enriquez 2012]
Temperature optimum in Rhizobium etli: 50 °C [Moreno-Enriquez 2012]
Temperature range in Rhizobium etli: 30-60 °C (activity range, temperature profile overview) [Moreno-Enriquez 2012]
Thermal stability in Rhizobium etli: 50 °C (purified recombinnat enzyme, loss of 60% activity after 20 min, inactivation within 30 min) [Moreno-Enriquez 2012]
Cloning in Rhizobium etli: gene ansA, phylogenetic analysis, expression of His-tagged AnsA in Escherichia coli strain BL21(DE3) [Moreno-Enriquez 2012]
Purification in Rhizobium etli: recombinant His-tagged AnsA 18fold from Escherichia coli strain BL21(DE3) by nickel affinity chromatography to homogeneity [Moreno-Enriquez 2012]
Names used in Rhizobium etli: AnsA [Moreno-Enriquez 2012]; L-asparaginase [Moreno-Enriquez 2012]; L-asparaginase II [Moreno-Enriquez 2012]

Protein in Pseudomonas fluorescens: studied in [Wriston 1973, Verma 2007, Kishore 2015, Sindhu 2018]
Substrates and products in Pseudomonas fluorescens: L-Asn + H2O -> L-Asp + NH3 [Wriston 1973]; L-asparagine + H2O -> L-aspartate + NH3 [Kishore 2015, Sindhu 2018]
Metals and ions in Pseudomonas fluorescens: Mg2+ (1 mM, 149% of initial activity) [Sindhu 2018]
Inhibitors (-) in Pseudomonas fluorescens: 2-mercaptoethanol (1 mM, 10% inhibition) [Sindhu 2018]; Co2+ (1 mM, 53 inhibition) [Sindhu 2018]; Cu2+ (1 mM, 47inhibition) [Sindhu 2018]; cysteine (1 mM, 13% inhibition) [Sindhu 2018]; EDTA (1 mM, 19% inhibition) [Sindhu 2018]; iodoacetamide (1 mM, 20% inhibition) [Sindhu 2018]; N-bromosuccinimide (1 mM, 5% inhibition) [Sindhu 2018]; Pb2+ (1 mM, 59inhibition) [Sindhu 2018]; PMSF (1 mM, 63% inhibition) [Sindhu 2018]; SDS (2%, % inhibition) [Sindhu 2018]; Sodium azide (1 mM, 15% inhibition) [Sindhu 2018]; Urea (1 mM, 13% inhibition) [Sindhu 2018]; Zn2+ (1 mM, 54inhibition) [Sindhu 2018]
KM in Pseudomonas fluorescens: 110 mM for L-asparagine (pH 6.3, 28°C) [Kishore 2015]
Specific activity in Pseudomonas fluorescens: 26 µmol/min/mg (pH 8.0, 37°C) [Sindhu 2018]
Subunits in Pseudomonas fluorescens: x * 21000 + x * 35000 + x * 40000 + x * 45000, SDS-PAGE [Kishore 2015]; tetramer (4 * 35000, SDS-PAGE) [Sindhu 2018]
Molecular weight in Pseudomonas fluorescens: 140000 Da (gel filtration) [Sindhu 2018]
pH optimum in Pseudomonas fluorescens: 6.3 [Kishore 2015]; 7.5 [Sindhu 2018]
Temperature optimum in Pseudomonas fluorescens: 34 °C [Kishore 2015]; 37 °C [Sindhu 2018]
Thermal stability in Pseudomonas fluorescens: 28 °C (half-life 35 h) [Kishore 2015]; 37 °C (half-life 45.5 h) [Kishore 2015]
Cloning in Pseudomonas fluorescens: expression in Escherichia coli [Kishore 2015, Sindhu 2018]
Purification in Pseudomonas fluorescens: recombinant protein [Sindhu 2018]

Protein in Pseudomonas sp. PCH199: studied in [Darnal 2023]
Natural substrates and products in Pseudomonas sp. PCH199: L-asparagine + H2O -> L-aspartate + NH3 [Darnal 2023]
Substrates and products in Pseudomonas sp. PCH199: L-glutamine + H2O -> L-glutamate + NH3 [Darnal 2023]
Metals and ions in Pseudomonas sp. PCH199: Ca2+ (111.6% activity at 1 mM) [Darnal 2023]; Na+ (127.5% activity at 1 mM) [Darnal 2023]; Zn2+ (125.2% activity at 1 mM) [Darnal 2023]
Inhibitors (-) in Pseudomonas sp. PCH199: Co2+ (about 40.6% residual activity at 1 mM) [Darnal 2023]; Cu2+ (66.3% residual activity at 1 mM) [Darnal 2023]; DMSO (68.69% residual activity at 1 mM) [Darnal 2023]; EDTA (about 90% residual activity at 1 mM) [Darnal 2023]; K+ (51.6% residual activity at 1 mM) [Darnal 2023]; phenylmethylsulfonyl fluoride (about 90% residual activity at 1 mM) [Darnal 2023]; SDS (about 95% residual activity at 1 mM) [Darnal 2023]
KM in Pseudomonas sp. PCH199: 0.034 mM for L-glutamine (at pH 8.5 and 37°C) [Darnal 2023]; 0.164 mM for L-asparagine (at pH 8.5 and 37°C) [Darnal 2023]
kcat in Pseudomonas sp. PCH199: 33.78 s-1 for L-asparagine (at pH 8.5 and 37°C) [Darnal 2023]
Specific activity in Pseudomonas sp. PCH199: 0.5 µmol/min/mg (crude enzyme, at pH 8.5 and 37°C) [Darnal 2023]; 47.18 µmol/min/mg (after 94.36fold purification, at pH 8.5 and 37°C) [Darnal 2023]
Localisation in Pseudomonas sp. PCH199: periplasm [Darnal 2023]
Subunits in Pseudomonas sp. PCH199: monomer (1 * 37000, SDS-PAGE) [Darnal 2023]
pH optimum in Pseudomonas sp. PCH199: 8.5 [Darnal 2023]
pH range in Pseudomonas sp. PCH199: 8-9 (highly active at pH 8.0-9.0. The enzyme activity decreases at extreme acidic (pH 4.0) and alkaline conditions (pH 13.0)) [Darnal 2023]
Temperature optimum in Pseudomonas sp. PCH199: 60 °C [Darnal 2023]
Temperature range in Pseudomonas sp. PCH199: 50-70 °C (the enzyme retains its activity till 70°C, beyond which the activity decreases considerably) [Darnal 2023]
Thermal stability in Pseudomonas sp. PCH199: 37-50 °C (the enzyme retains 100% (after 200 min) and 90% (after 70 min) of the original activity at 37 and 50°C, respectively) [Darnal 2023]
Purification in Pseudomonas sp. PCH199: ammonium sulfate precipitation, Q-Sepharose column chromatography, and Superdex 200 gel filtration [Darnal 2023]
Application in Pseudomonas sp. PCH199: medicine (the enzyme is cytotoxic to the K562 blood cancer cell line ( IC50 value 0.309 units/ml) within 24 h) [Darnal 2023]
Names used in Pseudomonas sp. PCH199: L-ASNase [Darnal 2023]; L-asparaginase [Darnal 2023]
kcat/KM Value [1/(mM*s)] in Pseudomonas sp. PCH199: 205.98 (at pH 8.5 and 37°C) [Darnal 2023]

Protein in Archaeoglobus fulgidus: studied in [Li 2002, Dumina 2023]
Natural substrates and products in Archaeoglobus fulgidus: L-asparagine + H2O -> L-aspartate + NH3 [Dumina 2023]
Substrates and products in Archaeoglobus fulgidus: D-asparagine + H2O -> D-aspartate + NH3 (catalytic activity of the recombinant enzyme for L-asparagine is 5fold higher than for D-asparagine) [Li 2002]; L-asparagine + H2O -> L-aspartate + NH3 (catalytic activity of the recombinant enzyme for L-asparagine is 5fold higher than for D-asparagine) [Li 2002]; L-glutamine + H2O -> L-glutamate + NH3 (recombinant enzyme has 4fold higher activity for L-asparagine than for L-glutamine) [Li 2002]
KM in Archaeoglobus fulgidus: 0.005 mM for L-asparagine (pH 9.2, 70°C, recombinant enzyme) [Li 2002]; 0.08 mM for L-asparagine (pH 9.2, 37°C, recombinant enzyme) [Li 2002]; 0.2 mM for L-glutamine (pH 9.2, 70°C, recombinant enzyme) [Li 2002]; 0.35 mM for L-glutamine (pH 9.2, 37°C, recombinant enzyme) [Li 2002]; 1.2 mM for D-asparagine (pH 9.2, 70°C, recombinant enzyme) [Li 2002]; 1.8 mM for D-asparagine (pH 9.2, 37°C, recombinant enzyme) [Li 2002]; 0.005 mM for L-asparagine (at 70°C, pH not specified in the publication) [Dumina 2023]
Subunits in Archaeoglobus fulgidus: homodimer [Dumina 2023]
pH optimum in Archaeoglobus fulgidus: 9.2 [Li 2002]
pH range in Archaeoglobus fulgidus: 8-10 (pH 8.0: about 70% of maximal activity, pH 10.0: about 85% of maximal activity) [Li 2002]
Temperature optimum in Archaeoglobus fulgidus: 70 °C [Dumina 2023]
Thermal stability in Archaeoglobus fulgidus: 80 °C (5 min, stable) [Li 2002]; 85 °C (5 min, 30% loss of activity) [Li 2002]; 95 °C (5 min, 90% loss of activity) [Li 2002]; 90 °C (the enzyme retains 70% of its activity after 5 min incubation at 85°C, and about 10% of its activity at 95°C) [Dumina 2023]
Storage in Archaeoglobus fulgidus: 22°C, pH 9.2, 4 months, the enzyme retains about 90% of enzyme activity [Li 2002]; 25°C, 4 months, about 10% loss of activity [Dumina 2023]
Cloning in Archaeoglobus fulgidus: expression in Escherichia coli as a fusion protein with a polyhistidine tail [Li 2002]
Purification in Archaeoglobus fulgidus: after heat treatment to denature most of the native Escherichia coli proteins, the enzyme is purified by an immobilized metal ion affinity chromatography method [Li 2002]
Application in Archaeoglobus fulgidus: analysis (biosensor for asparagine using a thermostable recombinant asparaginase from Archaeoglobus fulgidus immobilized in front of an ammonium-selective electrode. The biosensor has a detection limit of 0.06 mM for L-asparagine. It shows high stability) [Li 2002]
Names used in Archaeoglobus fulgidus: L-ASNase [Dumina 2023]; L-asparaginase [Dumina 2023]; L-asparagine amidohydrolase [Dumina 2023]

Protein in Cladosporium sp.: studied in [Mohan Kumar 2013]
Natural substrates and products in Cladosporium sp.: L-asparagine + H2O -> L-aspartate + NH3 (substrate hydrolysis efficiency of L-asparagine is 8fold higher than that of L-glutamine) [Mohan Kumar 2013]; L-glutamine + H2O -> L-glutamate + NH3 [Mohan Kumar 2013]
Metals and ions in Cladosporium sp.: Fe3+ (stimulates activity) [Mohan Kumar 2013]; KI (stimulates activity) [Mohan Kumar 2013]; Pb2+ (stimulates activity) [Mohan Kumar 2013]
Inhibitors (-) in Cladosporium sp.: 2-mercaptoethanol [Mohan Kumar 2013]; Ca2+ [Mohan Kumar 2013]; Co2+ [Mohan Kumar 2013]; Cu2+ [Mohan Kumar 2013]; K+ [Mohan Kumar 2013]; Mg2+ [Mohan Kumar 2013]; Na+ [Mohan Kumar 2013]; Zn2+ [Mohan Kumar 2013]
KM in Cladosporium sp.: 100 mM for L-asparagine (at pH 6.3 and 30°C) [Mohan Kumar 2013]
Source tissue in Cladosporium sp.: culture condition:wheat bran-grown cell [Mohan Kumar 2013]
Subunits in Cladosporium sp.: heterotrimer (2 * 37000 + 1 * 47000, SDS-PAGE) [Mohan Kumar 2013]
Molecular weight in Cladosporium sp.: 37000 Da (2 * 37000 + 1 * 47000, SDS-PAGE) [Mohan Kumar 2013]; 47000 Da (2 * 37000 + 1 * 47000, SDS-PAGE) [Mohan Kumar 2013]; 120000 Da (gel filtration) [Mohan Kumar 2013]
pH optimum in Cladosporium sp.: 6.3 [Mohan Kumar 2013]
Temperature optimum in Cladosporium sp.: 30 °C [Mohan Kumar 2013]
Stability in Cladosporium sp.: in-vitro half-life of purified L-asparaginase in mammalian blood serum is 93.69 h [Mohan Kumar 2013]
Application in Cladosporium sp.: food industry (the enzyme reduces acrylamide content in starchy fried food commodities) [Mohan Kumar 2013]
Names used in Cladosporium sp.: L-asparaginase [Mohan Kumar 2013]

Protein in Pseudomonas otitidis: A0A1I0U0N3 [Husain 2016]
Substrates and products in Pseudomonas otitidis: L-asparagine + H2O -> L-aspartate + NH3 [Husain 2016]; poor or no substrates: D-asparagine, L-glutamine, D-glutamine, L-histidine, L-ornithine, Boc-L-asapragine, N-alpha-acetyl-L-asparagine, urea, acrylamide [Husain 2016]
Metals and ions in Pseudomonas otitidis: K+ (150 mM, about 130% of initial activity) [Husain 2016]; Na+ (50 mM, about 115% of initial activity) [Husain 2016]
Inhibitors (-) in Pseudomonas otitidis: Ca2+ (150 mM, about 75% of initial activity) [Husain 2016]; Cd2+ (10 mM, loss of activity) [Husain 2016]; EDTA (5 mM, about 85% residual activity) [Husain 2016]; Fe3+ (100 mM, about 55% of initial activity) [Husain 2016]; Hg2+ (100 mM, loss of activity) [Husain 2016]; Mg2+ (40 mM, about 30% of initial activity) [Husain 2016]; Mn2+ (100 mM, about 75% of initial activity) [Husain 2016]; Ni2+ (10 mM, loss of activity) [Husain 2016]; SDS (2 mM, about 55% residual activity) [Husain 2016]; Thiourea (1 mM, about 85% residual activtiy) [Husain 2016]; Zn2+ (100 mM, about 60% of initial activity) [Husain 2016]
Specific activity in Pseudomonas otitidis: 107.84 µmol/min/mg (pH 8.6, 37°C) [Husain 2016]
Subunits in Pseudomonas otitidis: hexamer (6 * 34000, SDS-PAGE) [Husain 2016]
Molecular weight in Pseudomonas otitidis: 205000 Da (PAGE) [Husain 2016]
pH optimum in Pseudomonas otitidis: 7.5 [Husain 2016]
Temperature optimum in Pseudomonas otitidis: 40 °C [Husain 2016]
pI in Pseudomonas otitidis: 5.5 (isoelectric focussing) [Husain 2016]
Application in Pseudomonas otitidis: medicine (the anticancer activity of purified asparaginase is comparable or higher than that of commercial Escherichia coli asparaginase. The purified enzyme induces apoptotic cell death in dose-dependent manner, probybly via activation of anintrinsic apoptotic pathway. The purified enzyme is nontoxic for human noncancerous FR-2 cells and human blood lymphocytes) [Husain 2016]
Names used in Pseudomonas otitidis: SAMN05216263_10744 [Husain 2016]

Protein in Azotobacter vinelandii: studied in [Wriston 1985, Gaffar 1977]
Substrates and products in Azotobacter vinelandii: L-Asn + H2O -> L-Asp + NH3 [Wriston 1985, Gaffar 1977]
Inhibitors (-) in Azotobacter vinelandii: atabrin [Gaffar 1977]; Cu2+ [Gaffar 1977]; Fe2+ [Gaffar 1977]; Hg2+ [Gaffar 1977]; hydrazine [Gaffar 1977]; hydroxylamine [Gaffar 1977]; iodoacetate [Gaffar 1977]; KCN [Gaffar 1977]; p-hydroxymercuribenzoate [Gaffar 1977]; potassium ferricyanide [Gaffar 1977]; Zn2+ [Gaffar 1977]
KM in Azotobacter vinelandii: 0.11 mM for L-asparagine [Wriston 1985, Gaffar 1977]
Specific activity in Azotobacter vinelandii: 2.47 µmol/min/mg [Gaffar 1977]
Molecular weight in Azotobacter vinelandii: 84000 Da [Wriston 1985, Gaffar 1977]
pH optimum in Azotobacter vinelandii: 8.6 [Wriston 1985, Gaffar 1977]
Temperature optimum in Azotobacter vinelandii: 48 °C [Gaffar 1977]
Thermal stability in Azotobacter vinelandii: 50 °C (stable up to) [Gaffar 1977]; 65 °C (inactivation at) [Gaffar 1977]
Stability in Azotobacter vinelandii: enzyme is stable when incubated with rat serum and ascites fluid [Gaffar 1977]; stable during lyophilization and concentration with aquacide, inactivation after dialysis [Gaffar 1977]
Storage in Azotobacter vinelandii: -20°C, stable for 20 days [Gaffar 1977]

Protein in Weizmannia coagulans: studied in [Wriston 1973, Wriston 1971, Law 1971]
Substrates and products in Weizmannia coagulans: D-Asn + H2O -> D-Asp + NH3 [Wriston 1973, Wriston 1971]; L-Asn + H2O -> L-Asp + NH3 [Wriston 1973, Wriston 1971, Law 1971]; enzyme has no antitumor activity [Wriston 1971]; D-Asn + H2O -> D-Asp + NH3 (11.5% of the activity with L-Asn) [Law 1971]
Metals and ions in Weizmannia coagulans: K+ (rapid and reversible activation) [Law 1971]; Li+ (rapid and reversible activation) [Law 1971]; Na+ (rapid and reversible activation) [Law 1971]
Inhibitors (-) in Weizmannia coagulans: L-Asp [Law 1971]; PCMB [Law 1971]
KM in Weizmannia coagulans: 4.7 mM for Asn [Wriston 1973]; 4 mM for L-Asn [Law 1971]
Specific activity in Weizmannia coagulans: 10.9 µmol/min/mg [Law 1971]
Molecular weight in Weizmannia coagulans: 85000 Da (sucrose density gradient centrifugation) [Wriston 1973, Wriston 1971]; 83900 Da (sucrose density gradient centrifugation) [Law 1971]
pH optimum in Weizmannia coagulans: 8.5-9.5 [Wriston 1971]; 8.8-9.7 [Law 1971]
pH range in Weizmannia coagulans: 6.8-9.7 (pH 6.8: 12% of maximal activity, pH 7.3: 45% of maximal activity, pH 8.8-9.7: optimum) [Law 1971]
Temperature optimum in Weizmannia coagulans: 55 °C [Law 1971]
Thermal stability in Weizmannia coagulans: 37 °C (in presence of 1.0 mg/ml serum albumin, 42% of the activity remains after 72 h) [Law 1971]
Stability in Weizmannia coagulans: stable to freezing and thawing [Law 1971]
Storage in Weizmannia coagulans: stable in the frozen state for 6 months or longer [Law 1971]
Renaturation in Weizmannia coagulans: urea denaturation is irreversible [Wriston 1971]

Protein in Proteus vulgaris: studied in [Chibata 1974, Wriston 1985, Wriston 1973, Tosa 1972]
Substrates and products in Proteus vulgaris: L-Asn + H2O -> L-Asp + NH3 [Chibata 1974, Wriston 1985, Wriston 1973, Tosa 1972]; D-Asn + H2O -> D-Asp + NH3 [Wriston 1973]; L-Gln + H2O -> L-Glu + NH3 [Wriston 1973]; D-Asn + H2O -> D-Asp + NH3 (10% of the activity with L-Asn) [Tosa 1972]; D-aspartic acid beta-hydroxamate + H2O -> D-Asp + hydroxylamine (59% of the activity with L-Asn) [Tosa 1972]; L-aspartic acid beta-hydrazide + H2O -> L-Asp + hydroxylamine (2% of the activity with L-Asn) [Tosa 1972]; L-aspartic acid beta-hydroxamate + H2O -> L-Asp + hydroxylamine (59% of the activity with L-Asn) [Tosa 1972]; L-Gln + H2O -> L-Glu + NH3 (2% of the activity with L-Asn) [Tosa 1972]; L-glutamic acid gamma-hydroxamate + H2O -> L-Glu + hydroxylamine (1% of the activity with L-Asn) [Tosa 1972]; Nalpha-methyl-L-Asn + H2O -> Nalpha-methyl-L-Asp + NH3 (26% of the activity with L-Asn) [Tosa 1972]
KM in Proteus vulgaris: 0.026 mM for L-asparagine [Wriston 1985, Wriston 1973, Tosa 1972]; 0.43 mM for D-Asn [Tosa 1972]; 5 mM for L-Gln [Tosa 1972]
Specific activity in Proteus vulgaris: 300 µmol/min/mg [Chibata 1974, Tosa 1972]
Molecular weight in Proteus vulgaris: 120000 Da [Wriston 1985]
pH optimum in Proteus vulgaris: 7-8 [Wriston 1985, Tosa 1972]
pH range in Proteus vulgaris: 4-11 (pH 4.0: about 50% of maximal activity, pH 11.0: about 75% of maximal activity) [Tosa 1972]
Temperature optimum in Proteus vulgaris: 57 °C [Tosa 1972]
Temperature range in Proteus vulgaris: 32-62 °C (32°C: about 60% of maximal activity, 62°C: about 85% pf maximal activity) [Tosa 1972]
Storage in Proteus vulgaris: -20°C, stable for 1 month [Tosa 1972]; 5°C, as suspension in 3.5 M ammonium sulfate, stable for 1 year [Tosa 1972]

Protein in Aspergillus oryzae: studied in [Wriston 1973, Hendriksen 2009, Dias 2019]
Substrates and products in Aspergillus oryzae: L-Asn + H2O -> L-Asp + NH3 [Wriston 1973]; L-asparagine + H2O -> L-aspartic acid + NH3 [Hendriksen 2009]; L-asparagine + H2O -> L-aspartate + NH3 [Dias 2019]; no substrate: L-glutamine [Dias 2019]
Metals and ions in Aspergillus oryzae: Mn2+ (activation) [Dias 2019]
Inhibitors (-) in Aspergillus oryzae: Cu2+ (10 mM) [Dias 2019]; iodoacetamide [Dias 2019]; not inhibitory: high NaCl conditions [Dias 2019]; p-chloromercuribenzoate [Dias 2019]
KM in Aspergillus oryzae: 2.1 mM for L-asparagine (pH 8.0, 40°C) [Dias 2019]
Function in Aspergillus oryzae: physiological function (comparison of native L-asparaginases from Aspergillus strains) [Dias 2019]
pH range in Aspergillus oryzae: most active in the neutral pH range [Hendriksen 2009]; 5-8 [Dias 2019]
Temperature optimum in Aspergillus oryzae: 40-50 °C [Dias 2019]
Temperature range in Aspergillus oryzae: most active at temperatures up to 60°C (pH7) [Hendriksen 2009]
pH stability in Aspergillus oryzae: 5-8 [Dias 2019]
Thermal stability in Aspergillus oryzae: 50 °C (stable for 60 min) [Dias 2019]
Names used in Aspergillus oryzae: asparaginase [Hendriksen 2009]; L-asparagine amidohydrolase [Hendriksen 2009]

Protein in Cyberlindnera jadinii: studied in [Sakamoto 1977, Verma 2007]
Substrates and products in Cyberlindnera jadinii: D-Asn + H2O -> D-Asp + NH3 [Sakamoto 1977]; L-Asn + H2O -> L-Asp + NH3 [Sakamoto 1977]
Inhibitors (-) in Cyberlindnera jadinii: Hg2+ (1 mM, 80% loss of activity. 3 mM, complete inhibition) [Sakamoto 1977]; pyruvate (10 mM, 26% inhibition) [Sakamoto 1977]
Localisation in Cyberlindnera jadinii: extracellular [Sakamoto 1977, Verma 2007]
pH optimum in Cyberlindnera jadinii: 6 (hydrolysis of D-Asn and L-Asn) [Sakamoto 1977]; 6 [Verma 2007]
pH range in Cyberlindnera jadinii: 4-8 (pH 4.0: about 50% of maximal activity, pH 8.0: about 60% of maximal activity, hydrolysis of L-Asn. pH 4.0: about 40% of maximal activity, pH 8: about 50% of maximal activity, hydrolysis of D-Asn) [Sakamoto 1977]
Temperature optimum in Cyberlindnera jadinii: 50 °C (about) [Sakamoto 1977]
pH stability in Cyberlindnera jadinii: 4-10 (50°C, 10 min, stable, 37°C, 20 h, stable) [Sakamoto 1977]; 5-7 (60°C, 10 min, stable) [Sakamoto 1977]
Thermal stability in Cyberlindnera jadinii: 37 °C (pH 4.0-10.0, 20 h, stable) [Sakamoto 1977]; 50 °C (pH 4.0-10.0, 10 min, stable) [Sakamoto 1977]; 55 °C (pH 7.0, stable) [Sakamoto 1977]; 60 °C (pH 5.0-7.0, 10 min, stable) [Sakamoto 1977]; 65 °C (pH 7.0, 10 min, 50% loss of activity) [Sakamoto 1977]; 50 °C (stable for 10 min) [Verma 2007]
Purification in Cyberlindnera jadinii: partial [Sakamoto 1977]

References:
[Chibata 1974] Chibata, I.; Tosa, T.; Sato, T.;Sano, R.; Yamamoto, K.; Matuo, Y. Immobilized L-aspartic acid (1974), Methods Enzymol., 34, 405-411.
[Wriston 1985] Wriston, J.C. Asparaginase (1985), Methods Enzymol., 113, 608-618.
[Gaffar 1977] Gaffar, S.A.; Shetna, Y.I. Purification and some biological properties of asparaginase from Azotobacter vinelandii (1977), Appl. Environ. Microbiol., 33, 508-514.
[Sakamoto 1977] Sakamoto, T.; Araki, C.; Beppu, T.; Arima, K. Partial purification and some properties of extracellular asparaginase from Candida utilis (1977), Agric. Biol. Chem., 41, 1359-1364.
[Wriston 1973] Wriston, J.C.; Yellin, T.O. L-Asparaginase: a review (1973), Adv. Enzymol. Relat. Areas Mol. Biol., 39, 185-248.
[Tosa 1972] Tosa, T.; Sano, R.; Yamamoto, K.; Nakamura, M.; Chibata, I. L-Asparaginase from Proteus vulgaris. Purification, crystallization, and enzymic properties (1972), Biochemistry, 11, 217-222.
[Wriston 1971] Wriston, J.C. L-Asparaginase (1971), The Enzymes, 3rd Ed. (Boyer, P. D. , ed. ), 4, 101-121.
[Law 1971] Law, A.S.; Wriston, J.C. Purification and properties of Bacillus coagulans L-asparaginase (1971), Arch. Biochem. Biophys., 147, 744-752.
[Pritsa 2001] Pritsa, A.A.; Kyriakidis, D.A. L-Asparaginase of Thermus thermophilus: purification, properties and identification of essential amino acids for its catalytic activity (2001), Mol. Cell. Biochem., 216, 93-101.
[Verma 2007] Verma, N.; Kumar, K.; Kaur, G.; Anand, S. L-asparaginase: a promising chemotherapeutic agent (2007), Crit. Rev. Biotechnol., 27, 45-62.
[Hendriksen 2009] Hendriksen, H.V.; Kornbrust, B.A.; Ostergaard, P.R.; Stringer, M.A. Evaluating the Potential for Enzymatic Acrylamide Mitigation in a Range of Food Products Using an Asparaginase from Aspergillus oryzae (2009), J. Agric. Food Chem., 57, 4168-4176.
[Abakumova 2009] Abakumova, O.; Podobed, O.; Borisova, A.; Sidoruk, K.; Alexandrova, S.; Omelyanuk, N.; Pokrovskaya, M.; Kondakova, L.; Sokolov, N. Antitumor activity of L-asparaginase from Yersinia pseudotuberculosis (2009), Biochemistry (Moscow) Suppl. Ser. B, 3, 198-201.
[Sidoruk 2011] Sidoruk, K.; Pokrovsky, V.; Borisova, A.; Omeljanuk, N.; Aleksandrova, S.; Pokrovskaya, M.; Gladilina, J.; Bogush, V.; Sokolov, N. Creation of a producent, optimization of expression, and purifi cation of recombinant Yersinia Pseudotuberculosis L-asparaginase (2011), Bull. Exp. Biol. Med., 152, 219-223.
[Moreno-Enriquez 2012] Moreno-Enriquez, A.; Evangelista-Martinez, Z.; Gonzalez-Mondragon, E.G.; Calderon-Flores, A.; Arreguin, R.; Perez-Rueda, E.; Huerta-Saquero, A. Biochemical characterization of recombinant L-asparaginase (AnsA) from Rhizobium etli, a member of an increasing rhizobial-type family of L-asparaginases (2012), J. Microbiol. Biotechnol., 22, 292-300.
[Pokrovskaya 2012] Pokrovskaya, M.V.; Aleksandrova, S.S.; Pokrovsky, V.S.; Omeljanjuk, N.M.; Borisova, A.A.; Anisimova, N.Y.; Sokolov, N.N. Cloning, expression and characterization of the recombinant Yersinia pseudotuberculosis L-asparaginase (2012), Protein Expr. Purif., 82, 150-154.
[Li 2002] Li, J.; Wang, J.; Bachas, L.G. Biosensor for asparagine using a thermostable recombinant asparaginase from Archaeoglobus fulgidus (2002), Anal. Chem., 74, 3336-3341.
[Mohan Kumar 2013] Mohan Kumar, N.S.; Manonmani, H.K. Purification, characterization and kinetic properties of extracellular L-asparaginase produced by Cladosporium sp (2013), World J. Microbiol. Biotechnol., 29, 577-587.
[Kishore 2015] Kishore, V.; Nishita, K.P.; Manonmani, H.K. Cloning, expression and characterization of L-asparaginase from Pseudomonas fluorescens for large scale production in E. coli BL21 (2015), 3 Biotech, 5, 975-981 .
[Dias 2019] Dias, F.F.G.; Santos Aguilar, J.G.D.; Sato, H.H. L-Asparaginase from Aspergillus spp. production based on kinetics, thermal stability and biochemical characterization (2019), 3 Biotech, 9, 289 .
[Husain 2016] Husain, I.; Sharma, A.; Kumar, S.; Malik, F. Purification and characterization of glutaminase free asparaginase from Pseudomonas otitidis Induce apoptosis in human leukemia MOLT-4 cells (2016), Biochimie, 121, 38-51 .
[Sindhu 2018] Sindhu, R.; Manonmani, H.K. Expression and characterization of recombinant L-asparaginase from Pseudomonas fluorescens (2018), Protein Expr. Purif., 143, 83-91 .
[Darnal 2023] Darnal, S.; Patial, V.; Kumar, V.; Kumar, S.; Kumar, V.; Padwad, Y.S.; Singh, D. Biochemical characterization of extremozyme L-asparaginase from Pseudomonas sp. PCH199 for therapeutics (2023), AMB Express, 13, 22.
[Dumina 2023] Dumina, M.; Zhgun, A. Thermo-L-asparaginases from the role in the viability of thermophiles and hyperthermophiles at high temperatures to a molecular understanding of their thermoactivity and thermostability (2023), Int. J. Mol. Sci., 24, 2674.